EC 2.3.1.93: 13-hydroxylupanine O-tigloyltransferase (BRENDA)
Synonyms: 13-hydroxylupanine acyltransferase, 13-hydroxylupanine O-tigloyltransferase, tigloyl-CoA:(-)-13alpha-hydroxymultiflorine/(+)-13alpha-hydroxylupanine O-tigloyltransferase, tigloyl-CoA:13-hydroxylupanine O-tigloyltransferase, tigloyl:13alpha-hydroxylupanine O-tigloyltransferase, tigloyl:13alpha-hydroxymultiflorine O-tigloyltransferase, tigloyltransferase, 13-hydroxylupanine
KEGG pathways: Tropane, piperidine and pyridine alkaloid biosynthesis
MetaCyc pathways: lupanine biosynthesis

Protein in Lupinus albus: studied in [Wink 1982]; bitter and sweet variant; 2 isoforms A and B [Suzuki 1994]; HMT/HLT (Q5H873) [Okada 2005]
Natural substrates and products in Lupinus albus: tigloyl-CoA + 13-hydroxylupanine -> CoA + 13-tigloyloxylupanine (tigloyl-CoA is (E)-2-methylcrotonoyl-CoA) [Wink 1982, Suzuki 1994]; tigloyl-CoA + 13-hydroxylupanine -> CoA + 13-tigloyloxylupanine (enzyme is involved in the biosynthesis of quinolizidine alkaloid esters) [Wink 1982, Suzuki 1994]; tigloyl-CoA + 13-alpha-hydroxymultiflorine -> CoA + 13-tigloyloxymultiflorine (tigloyl-CoA is (E)-2-methylcrotonoyl-CoA) [Suzuki 1994]; tigloyl-CoA + 13-alpha-hydroxymultiflorine -> CoA + 13-tigloyloxymultiflorine (isoform A and B) [Suzuki 1994]; tigloyl-CoA + 13-hydroxylupanine -> CoA + 13-tigloyloxylupanine (isoform A and B) [Suzuki 1994]; control of quinolizidine alkaloid patterns in a tissue-specific manner [Okada 2005]
Substrates and products in Lupinus albus: 3-methylbutyryl-CoA + 13-hydroxylupanine => CoA + 13-(3-methylbutyryl)oxylupanine (97% of activity compared to tigloyl-CoA) [Wink 1982]; benzoyl-CoA + 13-hydroxylupanine => CoA + 13-benzoyloxylupanine (111% of activity compared to tigloyl-CoA) [Wink 1982]; butyryl-CoA + 13-hydroxylupanine => CoA + 13-butyryloxylupanine (27% of activity compared to tigloyl-CoA) [Wink 1982]; lupinine, 4-hydroxylupinine, and cholesterol and acetyl-CoA are no substrates [Wink 1982]; propionyl-CoA + 13-hydroxylupanine => CoA + 13-propionyloxylupanine (25% of activity compared to tigloyl-CoA) [Wink 1982]; tigloyl-CoA + 13-hydroxylupanine => CoA + 13-tigloyloxylupanine (tigloyl-CoA is (E)-2-methylcrotonoyl-CoA) [Wink 1982]; valeryl-CoA + 13-hydroxylupanine => CoA + 13-valeryloxylupanine (73% of activity compared to tigloyl-CoA) [Wink 1982]; substrate specificity, overview [Suzuki 1994]; baptifoline, epilupinine and lupinine are no substrates [Suzuki 1994]; benzoyl-CoA + 13-alpha-hydroxymultiflorine -> CoA + 13-benzoyloxymultiflorine [Okada 2005]; benzoyl-CoA + 13-hydroxylupanine -> CoA + 13-benzoyloxylupanine [Okada 2005]; tigloyl-CoA + 13-alpha-hydroxymultiflorine -> CoA + 13-tigloyloxymultiflorine [Okada 2005]; tigloyl-CoA + 13-hydroxylupanine -> CoA + 13-tigloyloxylupanine [Okada 2005]
Metals and ions in Lupinus albus: cations, e.g. Fe2+, Ca2+, Mg2+, NH4Cl, Fe3+ have no significant influence [Wink 1982]
Activators (+) in Lupinus albus: dithiothreitol (activates about 50-80%) [Wink 1982]; dithiothreitol [Suzuki 1994]; dithiothreitol (140% activity at 1 mM) [Suzuki 1994]
Inhibitors (-) in Lupinus albus: diethyldithiocarbamate [Wink 1982]; HgCl2 (strong) [Wink 1982]; iodoacetamide (slight inhibition) [Wink 1982]; EDTA is no inhibitor [Wink 1982]; N-ethylmaleimide (strong) [Wink 1982]; p-hydroxymercuribenzoate (strong) [Wink 1982]; (+)-epilupinine [Suzuki 1994]; (+)-lupanine [Suzuki 1994]; CoA (competitive) [Suzuki 1994]; N-ethylmaleimide [Suzuki 1994]; p-chloromercuriphenyl sulfonic acid [Suzuki 1994]
Ki in Lupinus albus: 0.5 mM for CoA [Suzuki 1994]; 1.7 mM for (+)-lupanine [Suzuki 1994]; 3.1 mM for (+)-epilupinine [Suzuki 1994]
KM in Lupinus albus: 0.018 mM for 13-hydroxylupanine [Wink 1982]; 0.14 mM for tigloyl-CoA [Wink 1982]; 0.021 mM for 13-alpha-hydroxymultiflorine [Suzuki 1994]; 0.027 mM for 13-hydroxylupanine [Suzuki 1994]; 0.46 mM for tigloyl-CoA (with 13-alpha-hydroxymultiflorine) [Suzuki 1994]; 0.52 mM for tigloyl-CoA (with 13-alpha-hydroxylupanine) [Suzuki 1994]
Specific activity in Lupinus albus: 0.12 µmol/min/mg (isoform A) [Suzuki 1994]; 2.18 µmol/min/mg (isoform B) [Suzuki 1994]; 0.44 µmol/min/mg [Okada 2005]
Source tissue in Lupinus albus: root [Wink 1982, Okada 2005]; seedling (high activity in stem and root) [Wink 1982]; seedling [Suzuki 1994]; hypocotyl [Okada 2005]; no expression in cotyledons and leaves [Okada 2005]
Subunits in Lupinus albus: monomer (1 * 50000, isoform A and B, SDS-PAGE) [Suzuki 1994]
Molecular weight in Lupinus albus: 50000 Da (isoform A and B, gel filtration) [Suzuki 1994]
pH optimum in Lupinus albus: 7-8 [Wink 1982]; isoform 1 pI: 7.8, isoform 2 pI: 7.6 [Suzuki 1994]
pH range in Lupinus albus: 6.5-8 (half-maximal activity at pH 6.5, maximal activity at pH 8.0) [Wink 1982]
Temperature optimum in Lupinus albus: 30 °C [Wink 1982]
Thermal stability in Lupinus albus: 70 °C (5 min, complete inactivation) [Suzuki 1994]
Oxidation stability in Lupinus albus: O2-sensitive, dithioerythritol stabilizes [Wink 1982]
Cloning in Lupinus albus: expression in Escherichia coli as a recombinant protein fused to glutathione S-transferase [Okada 2005]
Purification in Lupinus albus: partial [Wink 1982]; fusion protein with fused to glutathione S-transferase [Okada 2005]
Names used in Lupinus albus: tigloyl:13alpha-hydroxylupanine O-tigloyltransferase (HLTase) [Suzuki 1994]; tigloyl:13alpha-hydroxymultiflorine O-tigloyltransferase (HMTase) [Suzuki 1994]; tigloyl-CoA:(-)-13alpha-hydroxymultiflorine/(+)-13alpha-hydroxylupanine O-tigloyltransferase [Okada 2005]

Protein in Lupinus polyphyllus: studied in [Wink 1982]
Natural substrates and products in Lupinus polyphyllus: tigloyl-CoA + 13-hydroxylupanine -> CoA + 13-tigloyloxylupanine (tigloyl-CoA is (E)-2-methylcrotonoyl-CoA) [Wink 1982]; tigloyl-CoA + 13-hydroxylupanine -> CoA + 13-tigloyloxylupanine (enzyme is involved in the biosynthesis of quinolizidine alkaloid esters) [Wink 1982]
Source tissue in Lupinus polyphyllus: leaf (leaflet) [Wink 1982]; not in root and cell suspension culture [Wink 1982]; petiole [Wink 1982]; stem [Wink 1982]

Protein in Cytisus scoparius / Lupinus polyphyllus x Lupinus arboreus: studied in [Suzuki 1994]
Substrates and products in Cytisus scoparius / Lupinus polyphyllus x Lupinus arboreus: tigloyl-CoA + 13-hydroxylupanine -> CoA + 13-tigloyloxylupanine (tigloyl-CoA is (E)-2-methylcrotonoyl-CoA) [Suzuki 1994]

Protein in Lupinus hirsutus: studied in [Suzuki 1994]
Substrates and products in Lupinus hirsutus: tigloyl-CoA + 13-alpha-hydroxymultiflorine -> CoA + 13-tigloyloxymultiflorine (tigloyl-CoA is (E)-2-methylcrotonoyl-CoA) [Suzuki 1994]

Protein in no activity in Conium maculatum / no activity in Cytisus scoparius / no activity in Pisum sativum / no activity in Vicia faba: studied in [Wink 1982]

Protein in no activity in Lupinus luteus: studied in [Suzuki 1994]

References:
[Wink 1982] Wink, M.; Hartmann, T. Enzymatic synthesis of quinolizidine alkaloid esters: a tigloyl-CoA:13-hydroxylupanine O-tigloyl transferase from Lupinus albus L. (1982), Planta, 156, 560-565.
[Suzuki 1994] Suzuki, H.; Murakoshi, I.; Saito, K. A novel O-tigloyltransferase for alkaloid biosynthesis in plants. Purification, characterization, and distribution in Lupinus plants (1994), J. Biol. Chem., 269, 15853-15860.
[Okada 2005] Okada, T.; Hirai, M.Y.; Suzuki, H.; Yamazaki, M.; Saito, K. Molecular characterization of a novel quinolizidine alkaloid O-tigloyltransferase: cDNA cloning, catalytic activity of recombinant protein and expression analysis in Lupinus plants (2005), Plant Cell Physiol., 46, 233-244.